Hpse (MGI:MGI:1343124)
GO-CAM causal activity model. Organism: Mus musculus.

Annotated activities:
- Hpse has heparanase activity [sequence orthology: PMID 10395326]
Other statements:
- Hpse (located in extracellular matrix) [author statement supported by traceable reference: PMID 10395326]